Causal activity model. Organism: Danio rerio.

1. activity of marchf8 [direct assay: PMID 35764162]
   is causally upstream of or within negative regulation of defense response to virus [direct assay: PMID 35764162]

Gene products: marchf8

Model: regulation of antiviral interferon response enabled by marchf8 (D.rerio)